Curated chemical-gene interactions, Comparative Toxicogenomics Database
Organism: Bos taurus

Interactions in context:
- Guanosine Triphosphate affects the reaction [the compound binds to and results in increased activity of HRH1 protein] (PMID 12669185)
- the compound binds to and results in increased activity of HRH1 protein (PMID 12669185)
- Triprolidine inhibits the reaction [the compound results in increased activity of HRH1 protein] (PMID 12669185)

Compound: histaprodifen (MeSH C118994)
